MNXR197156: phenolic oxidative coupling protein

Reaction: emodin dianthrone (MNXM11487) + a reduced two electron carrier (MNXM36) + O2 (MNXM735438) = protohypericin (MNXM1366939) + Acceptor (MNXM8975) + 2 H2O (WATER)
Not balanced or not checked.
EC numbers: 1.10.3

The same reaction in each source database:
- MetaCyc RXN-9072 (phenolic oxidative coupling protein): emodin dianthrone + dioxygen + a reduced two electron carrier => protohypericin + 2 H2O + an oxidized electron carrier + 2 H+
